A KEGG ortholog group

Pathways
ABC transporters (map02010)

Functional classification
KEGG Orthology (KO) > Brite Hierarchies > Protein families: signaling and cellular processes > Transporters
Transporters > ABC transporters, prokaryotic type > Metallic cation, iron-siderophore and vitamin B12 transporters > Biotin transporter
Transporters > ABC transporters, prokaryotic type > Metallic cation, iron-siderophore and vitamin B12 transporters > Energy-coupling factor transporter

This ortholog is biotin transport system substrate-specific component.
KEGG ortholog K03523
Symbol: bioY

Genes in model organisms
Bacillus subtilis subsp. subtilis 168: bioY, bioYB
Synechocystis sp. PCC 6803: bioY

Cross-references
COG: COG1268
GO: 0015225
TC: 2.A.88.1 2.A.88.2

References
Guillen-Navarro K et al. The Rhizobium etli bioMNY operon is involved in biotin transport. FEMS Microbiol Lett 250:209-19 (2005) doi:10.1016/j.femsle.2005.07.020
